Pathway: D-gluconate degradation
Organism: Xenopus tropicalis (Western clawed frog) (Silurana tropicalis)

Class: Carbohydrate acid metabolism

Member: Gluconokinase, gene idnk, UniProt B0BML1, EC 2.7.1.12
  D-gluconate + ATP => 6-phospho-D-gluconate + ADP + H(+) [RHEA:19433]
